SynGO synapse annotation of Atp6v1f
Organism: Rattus norvegicus
Type: Gene Ontology causal activity model
Rationale: This annotation is part of a systematic annotation of all synaptic vesicle V-ATPases. Rationale: The luminal V-ATPase is known to be present in the membrane of synaptic vesicles where it drives the import of neurotransmitter molecules via a range of antiporter protein complexes (PMID:28383767). The mammalian V-ATPases consists of a peripheral V1 domain and an integral V0 domain (PMID: 16524922). Two-step differential centrifugation and a high-affinity effector protein SidK was used to purify mammalian V-ATPase subunit homologs from synaptic vesicles of rat brain. SDS-PAGE was used to isolate V-ATPase subunits (Fig1B and S1A) and was subjected to mass spectrometry for subunit identification (Fig1C and S1B). Cryogenic Electron Microscopy was used to yield 3D atomic maps of the V-ATPase V1 (Fig 1D, 2A, S5 and S7) and V0 subunits (Fig3A) and demonstrates that ATP6V1F is part of the V1 domain of mammalian V-ATPase. - Based on the constructed 3D cryogenic electron microscopic model , the "extrinsic component of ... membrane" term was chosen.. Experimental description: Membranes enriched for synaptic vesicles were collected from adult Norwegian rat brains. SidK1-278-3xFLAG solution applied to agarose beads and centrifuged. The flow through was then subjected to SDS-PAGE, mass spectropmetry and cryoEM.
Gene products: Atp6v1f

Annotated activities:
1. activity of Atp6v1f [cell fractionation, electron microscopy, mass spectrometry, qualitative western immunoblotting: PMID 32165585]
   occurs in: extrinsic component of synaptic vesicle membrane [PMID 32165585]